ammonia assimilation cycle II

Organism: Arabidopsis thaliana
Source: AraCyc 15.0

Reactions in order:
1. ammonium + L-glutamate + ATP => H+ + L-glutamine + ADP + phosphate (EC 6.3.1.2; GLUTAMINESYN-RXN)
   enzyme: glutamine synthetase, encoded by GLN1;1 (AT5G37600.1); Km ATP 300 µM, L-glutamate 11000 µM, ammonia 10 µM; located in cytosol; evidence: experimental, PMID 14757761
   enzyme: glutamine synthetase, encoded by GLN2 (AT5G35630.1); located in chloroplast, mitochondrion; evidence: experimental, PMID 15273293
   enzyme: glutamine synthetase, encoded by GLN1;2 (AT1G66200.3); Km ATP 1100 µM, L-glutamate 3800 µM, ammonia 2450 µM; located in cytosol; evidence: experimental, PMID 14757761
   enzyme: glutamate-ammonia ligase, encoded by GLN1;5 (AT1G48470.1); located in cytosol; evidence: author statement, computational, PMID 14757761
   enzyme: glutamine synthetase, encoded by GLN1;3 (AT3G17820.1); Km ATP 850 µM, L-glutamate 3900 µM, ammonia 1210 µM; located in cytosol; evidence: experimental, PMID 14757761
   enzyme: glutamine synthetase, encoded by GLN1;4 (AT5G16570.1); Km ATP 400 µM, L-glutamate 600 µM, ammonia 48 µM; located in cytosol; evidence: experimental, PMID 14757761
   enzyme: glutamate-ammonia ligase, encoded by AT3G53180.1; evidence: computational
2. 2-oxoglutarate + L-glutamine + 2 reduced ferredoxin [iron-sulfur] cluster + 2 H+ => 2 oxidized ferredoxin [iron-sulfur] cluster + 2 L-glutamate (EC 1.4.7.1; GLUTAMATE-SYNTHASE-FERREDOXIN-RXN)
   enzyme: glutamate synthase (ferredoxin-dependent), encoded by AT5G04140.2; evidence: experimental
   enzyme: glutamate synthase (ferredoxin)<p, encoded by AT2G41220.1; evidence: computational

Genes (10): GSR 1, GS2, GSR2, GLN1;5, GLN1.3, GLN1;4, NodGS, GLU1, GLU2, FdC1

Identifier: PWY-6964
Synonyms: GS/GOGAT pathway
Pathway class: Ammonia Assimilation
Evidence: experimental
References: PMID 14757761

Summary:
The primary nitrogen assimilation routes in photosynthetic eukaryotes and prokaryotes are nitrogen fixation, nitrate assimilation, and ammonia assimilation. Ammonia is liberated by photorespiration, protein and amino acid metabolism, and the breakdown of nitrogen transport compounds. The rate of ammonia generation during photorespiration is about 10 times the rate of nitrate assimilation.

The ammonia released from photorespiration is immediately re-assimilated via the ammonia assimilation cycle. The net result of this cycle is the conversion of one molecule of ammonia to one molecule of glutamate at the expense of one ATP molecule.

The pathway includes two steps catalyzed by glutamine synthetase (GS) and glutamate synthase (also known as glutamine oxoglutarate aminotansferase or GOGAT), and thus is often referred to as the GS/GOGAT pathway. Two types of GOGAT are known in photosynthetic organisms - NADH-dependent, and ferredoxin-dependent. NADH-GOGAT is found in the nucleus of vascular plants, fungi, and diatoms (see ammonia assimilation cycle I). The ferredoxin-dependent enzyme is only found in Cyanobacteria and photosynthetic eukaryotes (this pathway). 

An NADPH-dependent version of GOGAT is found in non-photosynthetic bacteria and archaea (see ammonia assimilation cycle III).
